Target: ROR2
Organism: Homo sapiens
Identifier: Q01974
Protein name: Tyrosine-protein kinase transmembrane receptor ROR2

Regulation collected from pathway and interaction resources:
WNT5A (Protein Wnt-5a) activates ROR2 [CellPhoneDB, CellTalkDB, Cellinker, Cui2007, EMBRACE, Fantom5, HPRD, ICELLNET, NetPath, Ramilowski2015, Reactome, SIGNOR, SPIKE, STRING, SignaLink3, Sparser, Wang, connectomeDB2020, iTALK; PMID 12839624, 18606138, 16602827, 22017973, 26690702, 20215527, 21069266, 17203201, 23331499]
CSNK1E (Casein kinase I isoform epsilon) activates ROR2 [SIGNOR, SignaLink3; PMID 15375164, 18848778, 23331499]
ROR2 (Tyrosine-protein kinase transmembrane receptor ROR2) activates ROR2 [HINT, NetPath, SIGNOR; PMID 22992069, 12839624, 23151663]
WNT1 (Proto-oncogene Wnt-1) acts on ROR2 [CellTalkDB, ICELLNET, NetPath, connectomeDB2020; PMID 15388793, 18762249]
APC+AXIN1+GSK3B complex inhibits ROR2 [SIGNOR; PMID 21078818]
ATM (Serine-protein kinase ATM) acts on ROR2 [SPIKE; PMID 17525332]
CTHRC1 (Collagen triple helix repeat-containing protein 1) acts on ROR2 [Cellinker, connectomeDB2020; PMID 18606138]
GDF5 (Growth/differentiation factor 5) activates ROR2 [CellTalkDB, EMBRACE, Fantom5, HPMR, Ramilowski2015, Wang, connectomeDB2020, iTALK; PMID 15569154]
GSK3B (Glycogen synthase kinase-3 beta) inhibits ROR2 [SIGNOR, iPTMnet; PMID 21078818]
ITM2B (Integral membrane protein 2B) acts on ROR2 [Cellinker; PMID 15569154]
TAB1 (TGF-beta-activated kinase 1 and MAP3K7-binding protein 1) inhibits ROR2 [SIGNOR; PMID 18762249]
WNT3 (Proto-oncogene Wnt-3) acts on ROR2 [CellTalkDB, ICELLNET, NetPath; PMID 15388793]
WNT3A (Protein Wnt-3a) acts on ROR2 [ICELLNET, NetPath; PMID 15388793]
AR (Androgen receptor) regulates transcription of ROR2 [HTRIdb; PMID 20610535]
Transcription factors without a cited paper, each regulates transcription of ROR2: STAT3 [KEGG, ReMap, DoRothEA confidence D]
Phosphorylation at Ser864 by GSK3B [SIGNOR; PMID 21078818]; APC [SIGNOR; PMID 21078818]; AXIN1 [SIGNOR; PMID 21078818]
Binding partners, no direction known: CRX [HuRI, IntAct; PMID 31515488, 32296183]; IL17A [KEGG]; IL17F [KEGG]; IL22 [KEGG]; SMAD2 [KEGG]; TIFA [KEGG]

Intercellular roles and location: adhesion, cell adhesion, cell surface, extracellular, intracellular, matrix adhesion, plasma membrane, plasma membrane transmembrane, receptor, receptor regulator, transmembrane, transmembrane predicted
NetPath pathways: Wnt
SignaLink pathways: Receptor tyrosine kinase; TGF; WNT